Regulon: lrpA regulon
Species: Mycobacterium tuberculosis H37Rv
Database: Abasy Atlas
Regulator gene: transcriptional regulator LrpA

Activated targets (1):
- lat, L-lysine-epsilon aminotransferase: weak evidence

Targets with no stated sign (10):
- wag31, cell wall synthesis protein Wag31: weak evidence
- Rv2452c, hypothetical protein: weak evidence
- ald, L-alanine dehydrogenase: weak evidence
- Rv2779c, Lrp/AsnC family transcriptional regulator: weak evidence
- mce3R, transcriptional repressor Mce3R: weak evidence
- Rv1572c: weak evidence
- Rv1116, hypothetical protein: weak evidence
- Rv1573, phage protein: weak evidence
- Rv1586c, phage integrase: weak evidence
- Rv1587c, hypothetical protein: weak evidence
